Regulon: IscR regulon
Organism: Clostridium hiranonis DSM 13275
Source: RegPrecise 3
Regulator type: Transcription factor
Regulation mode: repressor
Size: 4 genes in 1 operons
Method: comparative genomics reconstruction; positions are relative to the first gene's start codon
Biological process: Iron-sulfur cluster biogenesis
Effector: Iron-sulfur cluster redox state
Regulator family: Rrf2
Regulator locus tag: CLOHIR_01195
Regulog: IscR - Clostridia-2

Regulated operons:
Operon iscR-iscS-iscU-trmU
  Sites: ACAAATCATACTAAAATAGTAGGAAATAA at -103 (score 5.9); TAATACTTGACAAAAATAGTCGGATATAA at -77 (score 5.7); TTAAACCATAGTAAAACAGTAGGAATTAA at -43 (score 6)
  iscR (CLOHIR_01195): Iron-sulfur cluster assembly transcription factor IscR
  iscS (CLOHIR_01196): Cysteine desulfurase (EC 2.8.1.7)
  iscU (CLOHIR_01197): Iron-sulfur cluster assembly scaffold protein IscU/NifU-like
  trmU (CLOHIR_01198): tRNA (5-methylaminomethyl-2-thiouridylate)-methyltransferase (EC 2.1.1.61)
